Carboxyspermidine (cpd19442) in ModelSEED biochemistry

formula C8H21N3O2, charge 2, mass 189.0; SMILES [NH3+]CCC[NH2+]CCC[C@H]([NH3+])C(=O)[O-]; InChIKey PUDIBYZCMYMCQI-ZETCQYMHSA-P

Synonyms: (2S)-2-amino-5-[(3-aminopropyl)amino]pentanoate; 2-Amino-4-[(4-aminobutyl)amino]-butanoic acid

KEGG C18172; MetaCyc CPD-10012

Formed in:
- NADPH + H+ + Putrescine + L-Aspartate4-semialdehyde => H2O + NADP + Carboxyspermidine (rxn15947, EC 1.5.1.-, 1.5.1.43)
Consumed in:
- H+ + Carboxyspermidine => CO2 + Spermidine (rxn15949, EC 4.1.1.-, 4.1.1.96)